EC 4.1.99.13: (6-4)DNA photolyase (BRENDA) (part 1 of 4)
Reaction: (6-4) photoproduct (in DNA) = 2 pyrimidine residues (in DNA)
Class: Lyases > Carbon-carbon lyases > Other carbon-carbon lyases
Synonyms: (6-4) DNA photolyase, (6-4) photolyase, (6-4) PHR, (6-4)-Phr, (6-4)photolyase, 6-4PP-photolyase, At64PHR, CmPHR1, DNA photolyase, Ds64PHR, H64PRH, human (6-4) photolyase homologous protein, NF-10, OtCPF1, phr (6-4), PhrB, PL-(6-4)

Protein:
- Xenopus laevis, Dunaliella salina, Drosophila melanogaster, Arabidopsis thaliana, Homo sapiens, Crotalus atrox, Agrobacterium fabrum [Hitomi 2001, Weber 2002, Yan Lv 2008, Zhao 1997, Hitomi 1997, Schleicher 2007, Li 2006, Sancar 2006, Todo 1997a, Todo 1997b, Todo 1993, Wakasugi 1996, Todo 1997c, Yamamoto 2006, Iwai 1999, Kim 1996, Chen 1994, Todo 1996, Fukushima 2009, Yamamoto 2009a, Glas 2009, Mueller 2009, Yamamoto 2009b, Zhang 2011a, Zhang 2011b]
- further papers [Sadeghian 2010, Kondoh 2011, Li 2010, Chaves 2011, Yamamoto 2013, Yamada 2012, Faraji 2013, Graf 2015]
- and F1 interspecies hybrids made by crossing these two parental lines, i.e. Xiphophorus maculatus Jp 163 B × Xiphophorus couchianus; Xiphophorus couchianus, Xiphophorus maculatus, Xiphophorus maculatus Jp 163 B [Walter 2014]
- A0A2Z5J5J9 (isolated from the floating ice near the Zhongshan Research Station of Antarctica); Chlamydomonas sp. ICE-L [An 2018]
- CYME_CMO348C (M1V623) (CmPHR1; gene CmPHR1); Cyanidioschyzon merolae, Cyanidioschyzon merolae 10D [Asimgil 2012]
- OT_ostta05g00270 (Q5IFN1); Ostreococcus tauri [Usman 2009]
- phr (Q86RA1) (marine sponge); Aphrocallistes vastus [Schroder 2003]
- phr6-4 (Q0E8P0); Drosophila melanogaster [Yamamoto 2017]
- phr6-4 (Q8SXK5); Drosophila melanogaster [Glas 2010]
- phrB (A9CH39); Agrobacterium fabrum, Agrobacterium fabrum C58 / ATCC 33970 [Holub 2018]
- phrB (A9CH39) (gene phrB); Agrobacterium tumefaciens, Agrobacterium tumefaciens C58 / ATCC 33970 [Zhang 2013]
- phrB (A9CH39) (i.e. Agrobacterium tumefaciens strain C58); Agrobacterium fabrum, Agrobacterium fabrum C58 / ATCC 33970 [Zhang 2017]
- Q52Z99; Dunaliella salina [Yi 2006]
- RSP_3077 (Q3IXP1); Cereibacter sphaeroides, Cereibacter sphaeroides ATCC 17023 / 2.4.1 / NCIB 8253 / DSM 158 [von Zadow 2016]
- TRIREDRAFT_77473 (G0RI60) (i.e. Hypocrea jecorina strain QM6a); Trichoderma reesei, Trichoderma reesei QM6a [Guzman-Moreno 2014]
- UVR3 (O48652); Arabidopsis thaliana [Hitomi 2009, Mueller 2009, Yamamoto 2017]
- Xl64phr (Q9I910); Xenopus laevis [Yamada 2015, Cailliez 2016, Yamamoto 2017]

Reaction and mechanism:
- (6-4) photoproduct (in DNA) = 2 pyrimidine residues (in DNA) (A mechanism is proposed in which the histidines residues His 354 and His 358 catalyze the formation of the four-membered ring intermediate in the repair process of this enzyme. When deuterium oxide is used as a solvent, the repair activity is decreased. The proton transfer shown by this isotope effect supports the proposed mechanism); Xenopus laevis [Hitomi 2001]
- (6-4) photoproduct (in DNA) = 2 pyrimidine residues (in DNA) (Fourier transform infrared spectroscopy is applied to (6-4)DNA photolyase. Differences in FTIR spectra that correspond to (6-4)DNA photolyase photoactivation, substrate binding, and light-dependent DNA repair processes are reported. The presence of DNA carrying a single (6-4) PP uniquely influences vibrations of the protein backbone and a protonated carboxylic acid, whereas photoactivation produces IR spectral changes for the FAD cofactor and the surrounding protein. Difference FTIR spectra for the light-dependent DNA damage repair reaction directly show significant DNA structural changes in the (6-4) lesion and the neighboring phosphate group. Time-dependent illumination of samples with different enzyme:substrate stoichiometries successfully distinguish signals characteristic of structural changes in the protein and the DNA resulting from binding and catalysis); Xenopus laevis [Zhang 2011a]
- (6-4) photoproduct (in DNA) = 2 pyrimidine residues (in DNA) (The overall repair reaction consists of two distinct steps, one of which is light-independent and the other one light-dependent. In the initial light-independent step, a 6-iminium ion is thought to be generated via proton transfer induced by two histidines highly conserved among the (6-4) photolyases.This intermediate spontaneously rearranges to form an oxetane intermediate by intramolecular nucleophilic attack. In the subsequent light-driven reaction, one electron is believed to be transferred from the fully reduced FAD cofactor (FADH-) to the oxetane intermediate thus forming a neutral FADH radical and an anionic oxetane radical, which spontaneously fractures. The excess electron is then back-transferred to the flavin radical restoring the fully reduced flavin cofactor and a pair of pyrimidine bases); Dunaliella salina, Drosophila melanogaster, Xenopus laevis, Homo sapiens, Crotalus atrox, Arabidopsis thaliana [Yan Lv 2008, Zhao 1997, Hitomi 1997, Schleicher 2007, Todo 1997a, Todo 1997b, Todo 1993, Wakasugi 1996, Todo 1997c, Yamamoto 2006, Iwai 1999, Kim 1996, Chen 1994, Todo 1996]
- (6-4) photoproduct (in DNA) = 2 pyrimidine residues (in DNA) (in the formation of the (6-4) PPs, a Paterno-Buechi reaction first yields an oxetane-bridged (or azetidine-bridged for cytosine at 3') intermediate. This structure is thermodynamically unstable and rearranges to form a (6-4) PP. During this reaction, the O4' (or N4'H) in the 3' component is transferred to the 5'-component and has thus to be returned to 3' during the repair reaction. Reaction mechanism of repair of (6-4) lesions by (6-4) photolyase, detailed overview. The repair-active redox state of the FAD cofactor is fully reduced FADH- and (6-4) PP-containing substrates are bound in a specific manner. No thermal oxetane formation); Drosophila melanogaster [Yamamoto 2017]
- (6-4) photoproduct (in DNA) = 2 pyrimidine residues (in DNA) (photoreduction of PhrB differs from the typical pattern because the amino acid of the electron cascade next to FAD is a tyrosine (Tyr391), whereas photolyases and cryptochromes of other groups have a tryptophan as direct electron donor of FAD. Residues Trp342 and Trp390 are essential for charge transfer, Trp342 is located at the periphery of PhrB, while Trp390 connects Trp342 and Tyr391. Charge transfer occurs via the triad 391-390-342. Charge transfer simulations reveal an unusual stabilization of the positive charge on site 391 compared to other photolyases or cryptochromes. Water molecules near Tyr391 offer a polar environment which stabilizes the positive charge on this site, thereby lowering the energetic barrier intrinsic to tyrosine. This opens a second charge transfer channel in addition to tunnelling through the tyrosine barrier, based on hopping and therefore transient oxidation of Tyr391, which enables a fast charge transfer similar to proteins utilizing a tryptophan-triad); Agrobacterium fabrum [Holub 2018]
- (6-4) photoproduct (in DNA) = 2 pyrimidine residues (in DNA) (reaction mechanism of repair of (6-4) lesions by (6-4) photolyase, detailed overview. The repair-active redox state of the FAD cofactor is fully reduced FADH- and (6-4) PP-containing substrates are bound in a specific manner); Arabidopsis thaliana [Yamamoto 2017]
- (6-4) photoproduct (in DNA) = 2 pyrimidine residues (in DNA) (reaction mechanism of repair of (6-4) lesions by (6-4) photolyase, detailed overview. The repair-active redox state of the FAD cofactor is fully reduced FADH- and (6-4) PP-containing substrates are bound in a specific manner. Occurrence of a two-photon mechanism for the repair of a T(6-4)T lesion by the (6-4) PL of Xenopus laevis); Xenopus laevis [Yamamoto 2017]
- (6-4) photoproduct (in DNA) = 2 pyrimidine residues (in DNA) (repair of Dewar valence isomers by (6-4) photolyases involves the rearrangement of the Dewar lesions into the corresponding (6-4) lesions. This reaction requires electron injection. (6-4) photolyases have two catalytic functions: Splitting (6-4) lesions and catalyzing the formal 4pi sigmatropic rearrangement of Dewar isomers to (6-4) lesions); Drosophila melanogaster [Glas 2010]
- (6-4) photoproduct (in DNA) = 2 pyrimidine residues (in DNA) (repair photocycle of (6-4) thymine photoproduct by (6-4) photolyase, which involves light absorption by the 8-HDF cofactor and transfer of the excitation energy to the FADH-. Intermolecular Coulombic decay resulting in an electron transfer from FADH? to the dimer initiating the splitting process, mechanism, detailed overview. The mechanism requires the C5-OH transfer from C5 of the 5' thymine to the C4' of the 3' thymine followed by H transfer to the N3' of the 3' thymine. Of two conserved histidine residues, only His365 is protonated); Drosophila melanogaster [Faraji 2013]
- (6-4) photoproduct (in DNA) = 2 pyrimidine residues (in DNA) (time-resolved measurements are performed of radical formation, diffusion, and protein conformational changes during light-dependent repair by full-length (6-4) photolyase on DNA carrying a single UV-induced damage. The (6-4) photolyase shows significant volume changes after blue-light activation, indicating protein conformational changes distant from the flavin cofactor. A drastic diffusion change is observed only in the presence of both (6-4) photolyase and damaged DNA, and not for (6-4) photolyase alone or with undamaged DNA); Xenopus laevis [Kondoh 2011]
- (6-4) photoproduct (in DNA) = 2 pyrimidine residues (in DNA) (two histidines in the active center, H354 and H358, must work in a concerted manner in the active center of the wild-type enzyme, which significantly raises the repair efficiency, molecular mechanism of the repair reaction by enzyme (6-4) PHR, overview); Xenopus laevis [Yamada 2015]
- (6-4) photoproduct (in DNA) = 2 pyrimidine residues (in DNA) (ultrafast spectroscopy is used to show that the key step in the repair photocycle is a cyclic proton transfer between the enzyme and the substrate. By femtosecond synchronization of the enzymatic dynamics with the repair function, direct electron transfer from the excited flavin cofactor to the 6-4 photoproduct is observed in 225 ps but fast back electron transfer in 50 ps without repair. The catalytic proton transfer between a histidine residue in the active site and the 6-4 photoproduct, induced by the initial photoinduced electron transfer from the excited flavin cofactor to 6-4 photoproduct, occurs in 425 ps and leads to 6-4 photoproduct repair in tens of nanoseconds); Arabidopsis thaliana [Li 2010]
- (6-4) photoproduct (in DNA) = 2 pyrimidine residues (in DNA) (using quantum mechanics/molecular mechanics studies, a repair mechanism is proposed, which involves two photoexcitations. The flavin chromophore, initially being in its reduced anionic form, is photoexcited and donates an electron to the (6-4) form of the photolesion. The photolesion is then protonated by the neighboring histidine residue and forms a radical intermediate. A second photoexcitation of the flavin promotes another electron transfer to the oxetane. Proton donation from the same histidine residue allows for the splitting of the four-membered ring, hence opening an efficient pathway to the final repaired form); Drosophila melanogaster [Sadeghian 2010]

Natural substrates and products:
- the repair function requires to transfer a functional group (OH in the case T(6-4)T) from the 5' to the 3' base, in addition to intradimer bond cleavage; Cyanidioschyzon merolae, Cyanidioschyzon merolae 10D [Asimgil 2012]
- (6-4) photoproduct (in DNA) -> 2 pyrimidine residues (in DNA); Xenopus laevis, Agrobacterium fabrum, Agrobacterium fabrum C58 / ATCC 33970, Xiphophorus maculatus, Xiphophorus couchianus, Xiphophorus maculatus Jp 163 B, Cereibacter sphaeroides, Cereibacter sphaeroides ATCC 17023 / 2.4.1 / NCIB 8253 / DSM 158, Chlamydomonas sp. ICE-L, Arabidopsis thaliana, Drosophila melanogaster, Trichoderma reesei, Trichoderma reesei QM6a [Yamada 2012, Yamada 2015, Holub 2018, Walter 2014, von Zadow 2016, Cailliez 2016, An 2018, Zhang 2017, Yamamoto 2017, Graf 2015, Guzman-Moreno 2014]
- (6-4) photoproduct (in DNA) -> 2 pyrimidine residues (in DNA) ((6-4) photolyases repair (6-4) pyrimidine-pyrimidone photoproducts. CmPHR1 exhibits a repair activity of both (6-4)-ssDNA and (6-4)-dsDNA. Cryptochromes CmPHR2 and CmPHR5 show CPD repair activity only on ssDNA, and have no repair activity when CPD-damaged dsDNA is used as a substrate); Cyanidioschyzon merolae, Cyanidioschyzon merolae 10D [Asimgil 2012]
- (6-4) photoproduct (in DNA) -> 2 pyrimidine residues (in DNA) (PhrB is active with ssDNA and dsDNA TT (6-4) photoproducts); Agrobacterium tumefaciens, Agrobacterium tumefaciens C58 / ATCC 33970 [Zhang 2013]
- cyclobutadipyrimidine in DNA -> 2 pyrimidine residues in DNA; Aphrocallistes vastus [Schroder 2003]
- T(6-4)T photoproduct (in DNA) -> 2 thymine residues (in DNA); Xenopus laevis [Hitomi 1997]

Substrates and products:
- (6-4) photolyase is examined by optical spectroscopy, electron paramagnetic resonance, and pulsed electron nuclear double resonance spectroscopy. It is suggested that His354 and His358 catalyze the formation of the oxetane intermediate that precedes light-initiated DNA repair. At pH 9.5 where the enzyme repair activity is highest His358 is deprotonated, whereas His354 is protonated, acting as the proton donor that initiates oxetane formation from the (6-4) photoproduct; Xenopus laevis [Schleicher 2007]
- 2-thio analog of the the (6-4) photoproduct, in which the carbonyl group at the C2 of the 3'pyrimidone is replaced with a thiocarbonyl group, is not repaired by the (6-4) photolyase. Cationic imine analogue of the (6-4) photoproduct, in which the carbonyl group at the C2 of the 3'pyrimidone is replaced with an imine (T(6-4)TNH2), is not repaired by the (6-4) photolyase, even in the presence of a 10 molar excess of the enzyme. 3'carbonyl group of the (6-4) photoproduct is involved in the recognition and reaction of the (6-4) photolyse; Xenopus laevis [Yamamoto 2009b]
- Cry1, heterologously expressed and purified from Escherichia coli, is capable of binding to undamaged and 6-4PP damaged DNA. Cry1 repairs 6-4PP, but not CPD and Dewar DNA lesions; Trichoderma reesei, Trichoderma reesei QM6a [Guzman-Moreno 2014]
- analysis of the repair of a T(6-4)T lesion by the (6-4) PL of Arabidopsis thaliana (At64) by ultrafast fluorescence and transient absorption spectroscopy between 315 and 800 nm. About 90% of the FADH- radicals formed by this primary electron transfer are re-reduced very quickly; Arabidopsis thaliana [Yamamoto 2017]
- binding and catalytic properties of the enzyme are investigated using natural substrates, T[6-4]T and T[6-4]C, and the Dewar isomer of (6-4) photoproduct and substrate analogs s5T[6-4]T/thietane, mes5T[6-4]T, and the N-methyl-3T thietane analog of the oxetane intermediate. The enzyme binds to the natural substrates and to mes5T[6-4]T with high affinity and produces a DNase I footprint of about 20 base pairs around the photolesion. Of the four substrates that bind with high affinity to the enzyme, T[6-4]T and T[6-4]C are repaired with relatively high quantum yields compared with the Dewar isomer and the mes5T[6-4]T which are repaired with 300-400-fold lower quantum yield; Drosophila melanogaster [Zhao 1997]
- by electrophoretic mobility shift assay it is demonstrated that NF-10 binds to UV-irradiated double-stranded DNA but not to unirradiated DNA; Homo sapiens [Wakasugi 1996]
- can not repair T(Dew)T lesion, direct electron injection into the lesion may be the first step of the repair reaction performed by (6-4) DNA photolyase; Drosophila melanogaster [Glas 2009]
- enzyme catalyzes the light-dependent repair of (6-4) photoproducts in Drosophilia melanogaster; Drosophila melanogaster [Todo 1993]
- imine analogue of the (6-4) photoproduct (T(6-4)TNH2), in which the carbonyl group is replaced with an iminium cation, is not repaired by the (6-4) photolyase, even in the presence of a 10fold molar excess of the enzyme, although the enzyme binds to the oligonucleotide with considerable affinity. Carbonyl group of the 3' pyrimidone ring plays an important role in the (6-4) photolyase reaction; Xenopus laevis [Yamamoto 2009a]
- inability of (6-4) PL to repair the Dewar photoproduct T(Dew) T lesion (formed via an electrocyclic reaction of the 3' pyrimidone ring in (6-4) PPs upon photoexcitation in the 325-nm band of the (6-4) PP), which cannot be attributed to poor substrate binding, as a high affinity for T(Dew)T-containing substrates has been demonstrated. Rather, reversion of the T(Dew)T to the T(6-4)T lesion appears to be inhibited, either by an unfavorable electron transfer from photoexcited FADH- to T(Dew)T. QM/MM calculations of the absorption spectra of different potential reaction intermediates; Xenopus laevis [Yamamoto 2017]
- polarizable molecular dynamics simulations and constrained density functional theory calculations reveal the energetics of charge migration along the tryptophan tetrad. Migration toward the fourth tryptophan is thermodynamically favorable. Electron transfer mechanisms occur either through an incoherent hopping mechanism or through a multiple sites tunneling process. The Jortner-Bixon formulation of electron transfer (ET) theory is employed to characterize the hopping mechanism, interplay between electron transfer and relaxation of protein and solvent, overview. Electron transfer in (6-4) photolyase proceeds out of equilibrium. Multiple site tunneling is modeled with the recently proposed flickering resonance mechanism; Xenopus laevis [Cailliez 2016]
- (6-4) photoproduct (in DNA) -> 2 pyrimidine residues (in DNA); Homo sapiens, Xenopus laevis, Arabidopsis thaliana, Drosophila melanogaster, Dunaliella salina [Wakasugi 1996, Yamamoto 2006, Chen 1994, Todo 1996, Zhang 2011a, Zhang 2011b, Li 2010]
- (6-4) photoproduct (in DNA) -> 2 pyrimidine residues (in DNA) ((6-4)TT); Agrobacterium fabrum [Graf 2015]
- (6-4) photoproduct (in DNA) -> 2 pyrimidine residues (in DNA) (i.e. (6-4) PP); Xenopus laevis [Yamada 2015]
- (6-4) photoproduct (in DNA) -> 2 pyrimidine residues (in DNA) (substrate is a 10-mer oligonucleotide d(HHHHT(6-4)TTHHH), i.e. DHT (6-4)PP 10-mer, where H represents non-absorbing dihydrothymine); Xenopus laevis [Yamamoto 2013]
- (6-4) photoproduct (in DNA) -> 2 pyrimidine residues (in DNA) (substrate is radio-labeled 48-bp DNA substrates that contains CPD or (6-4) damages within MseI restriction sites (TTAA), pyrimidine(6-4)pyrimidone photoptoducts); Cyanidioschyzon merolae, Cyanidioschyzon merolae 10D [Asimgil 2012]
- (6-4) photoproduct (in DNA) -> 2 pyrimidine residues (in DNA) (substrates are single stranded or double stranded DNA probe comprising the AGGT(6-4)TGGC or GCGGT(6-4)TGGCG paired with TCGCCAACCGCT. PhrB is active with ssDNA and dsDNA TT (6-4) photoproducts, substrate binding structure, detailed overview. Arg183 is part of the loop region connecting alpha7 and alpha8); Agrobacterium tumefaciens, Agrobacterium tumefaciens C58 / ATCC 33970 [Zhang 2013]
- (6-4) photoproduct (in DNA) -> pyrimidine residues (in DNA); Dunaliella salina [Yan Lv 2008]
- C(6-4)C photoproduct (in DNA) -> 2 cytosine residues (in DNA); Drosophila melanogaster [Todo 1997b]
- cyclobutadipyrimidine in herring sperm DNA -> 2 pyrimidine residues in herring sperm DNA; Aphrocallistes vastus [Schroder 2003]
- deoxyoligonucleotide containing (6-4) photoproduct + H2O -> deoxyoligonucleotide containing 2 pyrimidine residues; Arabidopsis thaliana [Hitomi 2009]
- Dewar photoproduct -> ? (although the affinity of the enzyme for the Dewar photoproduct-containing duplex is similar to that for the (6-4) photoproduct containing substrate a repair rate could not be shown. These results indicate that the (6-4) photolyase binds the DNA containing the Dewar photoproduct and induces a structural change in DNA to some extent, suggesting a difference in the binding mode compared to the (6-4) photoproduct); Xenopus laevis [Yamamoto 2006]
- T(6-4)C photoproduct (in DNA) -> 2 thymidine + cytosine (in DNA); Drosophila melanogaster [Todo 1997b]
- T(6-4)C photoproduct (in DNA) -> T-C (in DNA) (A T(6-4)C photoproduct is synthesized. Differences from T(6-4)T is formation of cytosine hydrates by UV irradiation, and acylation of the amino function with the capping reagent. The capping step is omitted to improve the yield of the desired oligonucleotides. (6-4) photolyase restores the pyrimidines in T(6-4)C to their original structures); Xenopus laevis [Iwai 1999]
- T(6-4)T photoproduct (in DNA) -> 2 thymidine resdiues (in DNA); Drosophila melanogaster [Todo 1997b]
- T(6-4)T photoproduct (in DNA) -> 2 thymidine residues (in DNA); Xenopus laevis, Drosophila melanogaster [Hitomi 2001, Mueller 2009, Yamamoto 2009b]
- T(6-4)T photoproduct (in DNA) -> thymidine residues (in DNA); Xenopus laevis [Todo 1997c]

References:
[Schroder 2003] Schroder, H.C.; Krasko, A.; Gundacker, D.; Leys, S.P.; Muller, I.M.; Muller, W.E. Molecular and functional analysis of the (6-4) photolyase from the hexactinellid Aphrocallistes vastus (2003), Biochim. Biophys. Acta, 1651, 41-49.
[Hitomi 2001] Hitomi, K.; Nakamura, H.; Kim, S.T.; Mizukoshi, T.; Ishikawa, T.; Iwai, S.; Todo, T. Role of two histidines in the (6-4) photolyase reaction (2001), J. Biol. Chem., 276, 10103-10109.
[Weber 2002] Weber, S.; Kay, C.W.; Mogling, H.; Mobius, K.; Hitomi, K.; Todo, T. Photoactivation of the flavin cofactor in Xenopus laevis (6 - 4) photolyase: observation of a transient tyrosyl radical by time-resolved electron paramagnetic resonance (2002), Proc. Natl. Acad. Sci. USA, 99, 1319-1322.
[Yi 2006] Yi, Y.; Yi, C.; Qian, L.; Min, L.; Long, C.; Linhan, B.; Zhirong, Y.; Dairong, Q. Cloning and sequence analysis of the gene encoding (6-4) photolyase from Dunaliella salina (2006), Biotechnol. Lett., 28, 309-314.
[Yan Lv 2008] Yan Lv, X.; Rong Qiao, D.; Xiong, Y.; Xu, H.; You, F.F.; Cao, Y.; He, X. Photoreactivation of (6-4) photolyase in Dunaliella salina (2008), FEMS Microbiol. Lett., 283, 42-46.
[Zhao 1997] Zhao, X.; Liu, J.; Hsu, D.S.; Zhao, S.; Taylor, J.S.; Sancar, A. Reaction mechanism of (6-4) photolyase (1997), J. Biol. Chem., 272, 32580-32590.
[Hitomi 1997] Hitomi, K.; Kim, S.T.; Iwai, S.; Harima, N.; Otoshi, E.; Ikenaga, M.; Todo, T. Binding and catalytic properties of Xenopus (6-4) photolyase (1997), J. Biol. Chem., 272, 32591-32598.
[Schleicher 2007] Schleicher, E.; Hitomi, K.; Kay, C.W.; Getzoff, E.D.; Todo, T.; Weber, S. Electron nuclear double resonance differentiates complementary roles for active site histidines in (6-4) photolyase (2007), J. Biol. Chem., 282, 4738-4747.
[Li 2006] Li, J.; Uchida, T.; Ohta, T.; Todo, T.; Kitagawa, T. Characteristic structure and environment in FAD cofactor of (6-4) photolyase along function revealed by resonance Raman spectroscopy (2006), J. Phys. Chem. B, 110, 16724-16732.
[Sancar 2006] Sancar, G.B.; Sancar, A. Purification and characterization of DNA photolyases (2006), Methods Enzymol., 408, 121-156.
[Todo 1997a] Todo, T.; Tsuji, H.; Otoshi, E.; Hitomi, K.; Kim, S.T.; Ikenaga, M. Characterization of a human homolog of (6-4) photolyase (1997), Mutat. Res., 384, 195-204.
[Todo 1997b] Todo, T.; Ryo, H.; Borden, A.; Lawrence, C.; Sakaguchi, K.; Hirata, H.; Nomura, T. Non-mutagenic repair of (6-4)photoproducts by (6-4)photolyase purified from Drosophila melanogaster (1997), Mutat. Res., 385, 83-93.
[Todo 1993] Todo, T.; Takemori, H.; Ryo, H.; Ihara, M.; Matsunaga, T.; Nikaido, O.; Sato, K.; Nomura, T. A new photoreactivating enzyme that specifically repairs ultraviolet light-induced (6-4)photoproducts (1993), Nature, 361, 371-374.
[Wakasugi 1996] Wakasugi, M.; Abe, Y.; Yoshida, Y.; Matsunaga, T.; Nikaido, O. Purification of a novel UV-damaged-DNA binding protein highly specific for (6-4) photoproduct (1996), Nucleic Acids Res., 24, 1099-1004.
[Todo 1997c] Todo, T.; Kim, S.T.; Hitomi, K.; Otoshi, E.; Inui, T.; Morioka, H.; Kobayashi, H.; Ohtsuka, E.; Toh, H.; Ikenaga, M. Flavin adenine dinucleotide as a chromophore of the Xenopus (6-4)photolyase (1997), Nucleic Acids Res., 25, 764-768.
[Yamamoto 2006] Yamamoto, J.; Hitomi, K.; Todo, T.; Iwai, S. Synthesis of oligonucleotides containing the Dewar valence isomer of the (6-4) photoproduct and their application to (6-4) photolyase studies (2006), Nucleic Acids Symp. Ser., 50, 61-62.
[Iwai 1999] Iwai, S.; Mizukoshi, T.; Hitomi, K.; Todo, T. Chemical synthesis of oligonucleotides containing the (6-4) photoproduct at the thymine-cytosine site and its repair by (6-4) photolyase (1999), Nucleosides Nucleotides, 18, 1325-1327.
[Kim 1996] Kim, S.T.; Malhotra, K.; Taylor, J.S.; Sancar, A. Purification and partial characterization of (6-4) photoproduct DNA photolyase from Xenopus laevis (1996), Photochem. Photobiol., 63, 292-295.
[Chen 1994] Chen, J.J.; Mitchell, D.L.; Britt, A.B. A light-dependent pathway for the elimination of UV-induced pyrimidine (6-4) pyrimidinone photoproducts in Arabidopsis (1994), Plant Cell, 6, 1311-1317.
[Todo 1996] Todo, T.; Ryo, H.; Yamamoto, K.; Toh, H.; Inui, T.; Ayaki, H.; Nomura, T.; Ikenaga, M. Similarity among the Drosophila (6-4)photolyase, a human photolyase homolog, and the DNA photolyase-blue-light photoreceptor family (1996), Science, 272, 109-112.
[Fukushima 2009] Fukushima, N.; Naito, Y.; Ryoji, M. Induction of (6-4) photolyase gene transcription by blue light in Xenopus A6 cells (2009), Biochem. Biophys. Res. Commun., 383, 231-234.
[Usman 2009] Usman, A.; Brazard, J.; Martin, M.M.; Plaza, P.; Heijde, M.; Zabulon, G.; Bowler, C. Spectroscopic characterization of a (6-4) photolyase from the green alga Ostreococcus tauri (2009), J. Photochem. Photobiol. B Biol., 96, 38-48.
[Hitomi 2009] Hitomi, K.; DiTacchio, L.; Arvai, A.S.; Yamamoto, J.; Kim, S.T.; Todo, T.; Tainer, J.A.; Iwai, S.; Panda, S.; Getzoff, E.D. Functional motifs in the (6-4) photolyase crystal structure make a comparative framework for DNA repair photolyases and clock cryptochromes (2009), Proc. Natl. Acad. Sci. USA, 106, 6962-6967.
[Yamamoto 2009a] Yamamoto, J.; Hitomi, K.; Hayashi, R.; Getzoff, E.D.; Iwai, S. Role of the carbonyl group of the (6-4) photoproduct in the (6-4) photolyase reaction (2009), Biochemistry, 48, 9306-9312.
[Glas 2009] Glas, A.F.; Schneider, S.; Maul, M.J.; Hennecke, U.; Carell, T. Crystal structure of the T(6-4)C lesion in complex with a (6-4) DNA photolyase and repair of UV-induced (6-4) and Dewar photolesions (2009), Chemistry, 15, 10387-10396.
[Mueller 2009] Mueller, M.; Carell, T. Structural biology of DNA photolyases and cryptochromes (2009), Curr. Opin. Struct. Biol., 19, 277-285.
[Yamamoto 2009b] Yamamoto, J.; Hitomi, K.; Hayashi, R.; Getzoff, E.D.; Iwai, S. Recognition and reaction mechanisms of the (6-4) photolyase as determined by using a (6-4) photoproduct analog (2009), Nucleic Acids Symp. Ser., 53, 221-222.
[Zhang 2011a] Zhang, Y.; Iwata, T.; Yamamoto, J.; Hitomi, K.; Iwai, S.; Todo, T.; Getzoff, E.D.; Kandori, H. FTIR study of light-dependent activation and DNA repair processes of (6-4) photolyase (2011), Biochemistry, 50, 3591-3598.
[Zhang 2011b] Zhang, F.; Xu, H.; Cao, Y.; Wen, T.; Lin, J.; Ma, G.; Qiao, D.; Cao, Y. Role of Lys281 in the Dunaliella salina (6-4) photolyase reaction (2011), Curr. Microbiol., 62, 146-151.
[Sadeghian 2010] Sadeghian, K.; Bocola, M.; Merz, T.; Schuetz, M. Theoretical study on the repair mechanism of the (6-4) photolesion by the (6-4) photolyase (2010), J. Am. Chem. Soc., 132, 16285-16295.
[Glas 2010] Glas, A.; Kaya, E.; Schneider, S.; Heil, K.; Fazio, D.; Maul, M.; Carell, T. DNA (6-4) photolyases reduce dewar isomers for isomerization into (6-4) lesions (2010), J. Am. Chem. Soc., 132, 3254-3255.
[Kondoh 2011] Kondoh, M.; Hitomi, K.; Yamamoto, J.; Todo, T.; Iwai, S.; Getzoff, E.D.; Terazima, M. Light-induced conformational change and product release in DNA repair by (6-4) photolyase (2011), J. Am. Chem. Soc., 133, 2183-2191.
[Li 2010] Li, J.; Liu, Z.; Tan, C.; Guo, X.; Wang, L.; Sancar, A.; Zhong, D. Dynamics and mechanism of repair of ultraviolet-induced (6-4) photoproduct by photolyase (2010), Nature, 466, 887-890.
[Chaves 2011] Chaves, I.; Nijman, R.M.; Biernat, M.A.; Bajek, M.I.; Brand, K.; da Silva, A.C.; Saito, S.; Yagita, K.; Eker, A.P.; van der Horst, G.T. The potorous CPD photolyase rescues a cryptochrome-deficient mammalian circadian clock (2011), PLoS ONE, 6, e23447.
[Yamamoto 2013] Yamamoto, J.; Martin, R.; Iwai, S.; Plaza, P.; Brettel, K. Repair of the (6-4) photoproduct by DNA photolyase requires two photons (2013), Angew. Chem. Int. Ed. Engl., 52, 7432-7436.
[Yamada 2012] Yamada, D.; Zhang, Y.; Iwata, T.; Hitomi, K.; Getzoff, E.D.; Kandori, H. Fourier-transform infrared study of the photoactivation process of Xenopus (6-4) photolyase (2012), Biochemistry, 51, 5774-5783.
[Faraji 2013] Faraji, S.; Groenhof, G.; Dreuw, A. Combined QM/MM investigation on the light-driven electron-induced repair of the (6-4) thymine dimer catalyzed by DNA photolyase (2013), J. Phys. Chem. B, 117, 10071-10079.
[Asimgil 2012] Asimgil, H.; Kavakli, I.H. Purification and characterization of five members of photolyase/cryptochrome family from Cyanidioschyzon merolae (2012), Plant Sci., 185-186, 190-198.
[Zhang 2013] Zhang, F.; Scheerer, P.; Oberpichler, I.; Lamparter, T.; Krauss, N. Crystal structure of a prokaryotic (6-4) photolyase with an Fe-S cluster and a 6,7-dimethyl-8-ribityllumazine antenna chromophore (2013), Proc. Natl. Acad. Sci. USA, 110, 7217-7222.
[Yamada 2015] Yamada, D.; Iwata, T.; Yamamoto, J.; Hitomi, K.; Todo, T.; Iwai, S.; Getzoff, E.D.; Kandori, H. Structural role of two histidines in the (6-4) photolyase reaction (2015), Biophys. Physicobiol., 12, 139-144 .
[Holub 2018] Holub, D.; Ma, H.; Krauss, N.; Lamparter, T.; Elstner, M.; Gillet, N. Functional role of an unusual tyrosine residue in the electron transfer chain of a prokaryotic (6-4) photolyase (2018), Chem. Sci., 9, 1259-1272 .
[Walter 2014] Walter, D.; Boswell, M.; Volk de Garcia, S.; Walter, S.; Breitenfeldt, E.; Boswell, W.; Walter, R. Characterization and differential expression of CPD and 6-4 DNA photolyases in Xiphophorus species and interspecies hybrids (2014), Comp. Biochem. Physiol. C, 163, 77-85 .
[von Zadow 2016] von Zadow, A.; Ignatz, E.; Pokorny, R.; Essen, L.O.; Klug, G. Rhodobacter sphaeroides CryB is a bacterial cryptochrome with (6-4) photolyase activity (2016), FEBS J., 283, 4291-4309 .
[Cailliez 2016] Cailliez, F.; Mueller, P.; Firmino, T.; Pernot, P.; de la Lande, A. Energetics of photoinduced charge migration within the tryptophan tetrad of an animal (6-4) photolyase (2016), J. Am. Chem. Soc., 138, 1904-1915 .
[An 2018] An, M.; Zheng, Z.; Qu, C.; Wang, X.; Chen, H.; Shi, C.; Miao, J. The first (6-4) photolyase with DNA damage repair activity from the Antarctic microalga Chlamydomonas sp. ICE-L (2018), Mutat. Res., 809, 13-19 .
[Zhang 2017] Zhang, F.; Ma, H.; Bowatte, K.; Kwiatkowski, D.; Mittmann, E.; Qasem, H.; Krauss, N.; Zeng, X.; Ren, Z.; Scheerer, P.; Yang, X.; Lamparter, T. Crystal structures of bacterial (6-4) photolyase mutants with impaired DNA repair activity (2017), Photochem. Photobiol., 93, 304-314 .
[Yamamoto 2017] Yamamoto, J.; Plaza, P.; Brettel, K. Repair of (6-4) lesions in DNA by (6-4) photolyase 20 years of quest for the photoreaction mechanism (2017), Photochem. Photobiol., 93, 51-66 .
[Graf 2015] Graf, D.; Wesslowski, J.; Ma, H.; Scheerer, P.; Krauss, N.; Oberpichler, I.; Zhang, F.; Lamparter, T. Key amino acids in the bacterial (6-4) photolyase PhrB from Agrobacterium fabrum (2015), PLoS ONE, 10, e0140955 .
[Guzman-Moreno 2014] Guzman-Moreno, J.; Flores-Martinez, A.; Brieba, L.G.; Herrera-Estrella, A. The Trichoderma reesei Cry1 protein is a member of the cryptochrome/photolyase family with 6-4 photoproduct repair activity (2014), PLoS ONE, 9, e100625 .